# Strychnine
KEGG compound C06522

Properties
- Formula: C21H22N2O2
- Exact mass: 334.1681
- Mol weight: 334.41

Reactions
- Prestrychnine <=> Strychnine + CO2 + H2O (R13336)
- Strychnine + [Reduced NADPH---hemoprotein reductase] + Oxygen <=> 10-Hydroxystrychnine + [Oxidized NADPH---hemoprotein reductase] + H2O (R13338, EC 1.14.14.189)

Pathways
- Indole alkaloid biosynthesis (map00901)
- Biosynthesis of alkaloids derived from shikimate pathway (map01063)
- Metabolic pathways (map01100)
- Biosynthesis of secondary metabolites (map01110)

Modules
- Strychnine biosynthesis, geissoschizine => strychnine (M00980)

Classification
- Phytochemical compounds > Alkaloids > Alkaloids derived from tryptophan and anthranilic acid > Indole alkaloids
- Pesticides > Pesticides > Rodenticides > Others
- Natural toxins > Phytotoxins > Alkaloids > Indole alkaloids
- Risk category of Japanese OTC drugs > First-class OTC drugs > Inorganic and organic chemicals > Strychnine
- Secondary metabolites in pathway maps [br08011.html] > Biosynthetic pathways and modules of secondary metabolites

Cross-references
- CAS: 57-24-9
- PubChem: 8753
- ChEBI: 28973
- KNApSAcK: C00001770 C00025213
- PDB-CCD: SY9[PDBj]
- J-GLOBAL: J4.576D
